Organism: Homo sapiens
Source: DEPOD

Protein substrates and sites (4):
- CDH1 (cadherin 1): (in vitro); PMID 16973135
- CTNND1 (catenin delta 1): (in vitro); PMID 16973135
- PXN (paxillin): Tyr-88 SSSPVyGSSAK (in vitro and in vivo); PMID 20133777
- STAT3 (signal transducer and activator of transcription 3): Tyr-705 GSAAPyLKTKF (in vitro and in vivo); PMID 17360477

Phosphatase: PTPRT (protein tyrosine phosphatase receptor type T)
